alpha-longipinene synthase
Rhea reaction RHEA:31439

Enzyme classification: EC 4.2.3.80, alpha-longipinene synthase
Equation: (2E,6E)-farnesyl diphosphate = alpha-longipinene + diphosphate
Left side:
- (2E,6E)-farnesyl diphosphate [2-trans,6-trans-farnesyl diphosphate(3−)]: CHEBI:175763; formula C15H25O7P2, charge -3; SMILES CC(C)=CCC/C(C)=C/CC/C(C)=C/COP(=O)([O-])OP(=O)([O-])[O-]
Right side:
- alpha-longipinene [α-longipinene]: CHEBI:62753; formula C15H24, charge 0; SMILES CC1=CCC2C3C1C2(C)CCCC3(C)C
- diphosphate [diphosphate(3−)]: CHEBI:33019; formula HO7P2, charge -3; SMILES O=P([O-])([O-])OP(=O)([O-])O
Reaction SMILES (left to right): CC(C)=CCC/C(C)=C/CC/C(C)=C/COP(=O)([O-])OP(=O)([O-])[O-]>>CC1=CCC2C3C1C2(C)CCCC3(C)C.O=P([O-])([O-])OP(=O)([O-])O
Status: approved, chemically balanced.
Cross-references: MetaCyc RXN-8572; KEGG R10726

Enzymes curated in Swiss-Prot (1 proteins, 1 organisms):
- Picea sitchensis (Sitka spruce) (Pinus sitchensis): TPS-Lonp, Alpha-longipinene synthase (C0PPM5; experimental; PMID:21385377)

Literature: PMID:18493792, PMID:15310829
